Automatic matches of the figure's words to Mus musculus gene names (unchecked): Ace2, pcp, Ace

Caption: a). The metabolic pathway showing two axes of RAS system: (1) “Classical RAS ACE–Ang II–AT1 regulatory axis” and (2) “ACE2–Ang–(1–7)–Mas counter-regulatory axis.” Abbreviations: (P) RR, (pro) renin receptor; Ang, angiotensin; ACE, angiotensin-converting enzyme; ACE2, angiotensin-converting enzyme 2; NEP, neutral endopeptidase; PEP, prolyl endopeptidase; PCP, prolyl carboxypeptidase. Courtesy Gupta and Gupta []. b). Structure of S CTD—human ACE2 Complex: The core subdomain and external subdomain in SARS-CoV-2- CTD are colored cyan and orange, respectively. hACE2 subdomains I and II are colored violet and green, respectively. The right panel (B) was obtained by anticlockwise rotation of the left panel (A) along a longitudinal axis [PDB:6LZG]. Courtesy Wang et al. []
Paper: The Lactate and the Lactate Dehydrogenase in Inflammatory Diseases and Major Risk Factors in COVID-19 Patients. G. S. Gupta. Inflammation. 2022 May 19 ;45(6):2091-2123. PMC9117991, F1
Pathway figure: Lactate and the Lactate Dehydrogenase in Inflammatory Diseases and Major Risk Factors in COVID-19 Patients
